EC 3.1.26.4: ribonuclease H (BRENDA) (part 8 of 9)
Reaction: Endonucleolytic cleavage to 5'-phosphomonoester

Davis, R.R.; Shaban, N.M.; Perrino, F.W.; Hollis, T. Crystal structure of RNA-DNA duplex provides insight into conformational changes induced by RNase H binding (2015), Cell Cycle, 14, 668-673 .
Organisms: Halalkalibacterium halodurans, Halalkalibacterium halodurans C-125
Protein: and synthetic constructs [Halalkalibacterium halodurans, Halalkalibacterium halodurans C-125]
Substrates and products: RNase (H)binding induces conformational changes in RNA-DNA hybrid. RNase H distorts the DNA strand of the hybrid by rotating the phosphodiester backbone around nucleotide dA6 about 5 A x02into the nucleotide binding pocket. The superimposition of the 2 RNA-DNA hybrids shows the RNA strand has a relatively similar conformation, but the DNA strand has been distorted to significantly widen the major groove of the helix. This flexibility of the DNA strand likely plays a role in substrate recognition and discrimination [Halalkalibacterium halodurans, Halalkalibacterium halodurans C-125]
Function: conformational changes induced by RNase H binding of RNA:DNA heteroduplexes, crystal structure analysis of a dodecameric nonpolypurine/polypyrimidine tract RNA-DNA duplex and of the same sequence bound to RNase H, overview. The structural changes to the duplex include widening of the major groove to 12.5 A from 4.2 A and decrease in the degree of bending along the axis which may play a crucial role in the ribonucleotide recognition and cleavage mechanism within RNase H [Halalkalibacterium halodurans]; physiological function (ribonucleotides within RNA-DNA hybrids are recognized and hydrolyzed by the RNase H enzymes) [Halalkalibacterium halodurans]
Crystal structure: annealed RNA and DNA dodecanucleotides complexed with RNase H, synthetic constructs, sitting drop vapor diffusion method at room temperature in conditions containing 20% PEG 3350, 0.2 M magnesium formate, 10% 2-methyl-2,4-pentanediol, X-ray diffraction structure determination and analysis, molecular replacement using the structure of Bacillus halodurans RNA-DNA component of the RNase H complex (PDB ID 1ZBI) as the search model [Halalkalibacterium halodurans]
Names used: RNase H [Halalkalibacterium halodurans]

Amon, J.D.; Koshland, D. RNase H enables efficient repair of R-loop induced DNA damage (2016), eLife, 5, e20533 .
Organisms: Saccharomyces cerevisiae
Protein: RNH201 (P53942), RNH1 (Q04740)
Function: malfunction (disrupting the activity of the two enzymes RNase H1 and H2 (rnh1DELTA rnh201DELTA in Saccharomyces cerevisiae) is a useful tool for increasing the persistence of DNA:RNA hybrids and studying the effects of hybrid-induced instability. In the absence of RNase H activity, the levels of hybrids formed at susceptible loci increase dramatically. This increase in hybrids is associated with increased rates of genome instability that include loss of heterozygosity (LOH) events, loss of entire chromosomes, and recombination at the ribosomal locus. rnh1DELTA rnh201DELTA mutants display an increase in Rad52-GFP foci. Cells lacking RNase H1 and H2 have a larger fraction of persistent R-loop induced damage than wild-type cells or cells lacking only one of the RNases H, failure to observe accumulating foci early in the cell cycle, phenotype, overview); physiological function (R-loops are structures that form when RNA invades double-stranded DNA and hybridizes to complementary genomic sequences. R-loops can form spontaneously across many genomic loci, but the activity of two endogenous RNases H prevents their accumulation and persistence. RNase H enables efficient repair of R-loop induced DNA damage. RNase H1 and H2 are highly conserved ribonucleases with the ability to degrade the RNA moiety of a DNA:RNA hybrid. The RNases H are important protectors of genome stability, mechanisms, overview. The presence of either RNase H1 or H2 prevents the accumulation of DNA damage in G2-M)
Localisation: nucleus
Variants: generation of the rnh1DELTA rnh201DELTA mutant with disrupted activity of the two enzymes RNase H1 and H, kinetics of foci persistence in rnh1D rnh201D cells, phenotype, overview. Cell cycle delay is observed in the rnh1DELTA rnh201DELTA strain and in rnh1DELTA rnh201DELTA TOP1-AID cells. The Rad52-GFP foci in the rnh1DELTA rnh201DELTA double mutant accumulated in a window that begins at the boundary between S and G2-M. Screen for suppressors of hybrid-induced lethality, identifying Pif1-E467G, this allele suppresses auxin sensitivity when introduced into rnh1DELTA rnh201DELTA TOP1-AID cells, indicating its responsibility for the suppression of lethality in the mutant cells. Pif1 mutants inhibit break-induced replication. RPA190 mutants allow for repair of R-loop induced damage. Rpa190-K1482T and -V1486F suppress auxin sensitivity of rnh1DELTA rnh201DELTA TOP1-AID cells
Names used: RNase H1; RNase H2

Moelling, K.; Broecker, F.; Russo, G.; Sunagawa, S. RNase H as gene modifier, driver of evolution and antiviral defense (2017), Front. Microbiol., 8, 1745 .
Organisms: Escherichia coli, Homo sapiens, Mus musculus, Saccharomyces cerevisiae
Protein: rnhA (P0A7Y4) [Escherichia coli]
Metals and ions: Mg2+ (required) [Mus musculus, Homo sapiens, Saccharomyces cerevisiae, Escherichia coli]; RNases H act as dimers, with two Mg2+ or other divalent cations being essential for correct protein structure, stability and enzyme activity [Mus musculus, Homo sapiens, Saccharomyces cerevisiae, Escherichia coli]
Inhibitors (-): Ca2+ (calcium ions generally inactivate the enzyme and abolish catalysis) [Escherichia coli, Homo sapiens, Mus musculus, Saccharomyces cerevisiae]
Function: evolution (reverse transcriptase (RT) and ribonuclease H are among the most ancient and abundant protein folds. RNases H may have evolved from ribozymes, related to viroids, early in the RNA world, forming ribosomes, RNA replicases and polymerases. Basic RNA-binding peptides enhance ribozyme catalysis. RT and ribozymes or RNases H are present today in bacterial group II introns, the precedents of transposable elements. Thousands of unique RTs and RNases H are present in eukaryotes, bacteria, and viruses) [Mus musculus, Homo sapiens, Escherichia coli]; evolution (the reverse transcriptase (RT) and ribonuclease H are among the most ancient and abundant protein folds. RNases H may have evolved from ribozymes, related to viroids, early in the RNA world, forming ribosomes, RNA replicases and polymerases. Basic RNA-binding peptides enhance ribozyme catalysis. RT and ribozymes or RNases H are present today in bacterial group II introns, the precedents of transposable elements. Thousands of unique RTs and RNases H are present in eukaryotes, bacteria, and viruses) [Saccharomyces cerevisiae]; malfunction (mice deficient in RNase H1 that localizes to mitochondria die during embryogenesis, probably due to the defective processing of R-loops. RNase H2 knockout mice are also not viable, and mutations in either of the human genes can cause Aicardi-Goutieres Syndrome, a severe inheritable neurodevelopmental disorder. In this disease, uncleaved RNA-DNA hybrids accumulate within cells that possibly upregulate interferon via the nucleic acid sensor cyclic GMP-AMP synthase (cGAS) and its adaptor protein STING) [Mus musculus]; malfunction (RNase H2 and H1 knockout mutations in either of the human genes can cause Aicardi-Goutieres Syndrome, a severe inheritable neurodevelopmental disorder. In this disease, uncleaved RNA-DNA hybrids accumulate within cells that possibly upregulate interferon via the nucleic acid sensor cyclic GMP-AMP synthase (cGAS) and its adaptor protein STING) [Homo sapiens]; three-dimensional structure is solved, revealing a conserved protein architecture, the RNase H fold [Escherichia coli]; physiological function (DNA replication requires RNA primers to initiate lagging strand DNA synthesis and their subsequent removal by the RNase. RNase H enzymes mediate viral and cellular replication and antiviral defense in eukaryotes and prokaryotes, splicing, R-loop resolvation, DNA repair. RNase H-like activities are also required for the activity of small regulatory RNAs. Virtually all known immune defense mechanisms against viruses, phages, transposable elements, and extracellular pathogens require RNase H-like enzymes. RNase H-like activities of retroviruses, transposable elements, and phages, have built up innate and adaptive immune systems throughout all domains of life) [Saccharomyces cerevisiae]; physiological function (the RNase H enzymes mediate viral and cellular replication and antiviral defense in eukaryotes and prokaryotes, splicing, R-loop resolvation, DNA repair. RNase H-like activities are also required for the activity of small regulatory RNAs. Virtually all known immune defense mechanisms against viruses, phages, transposable elements, and extracellular pathogens require RNase H-like enzymes. RNase H-like activities of retroviruses, transposable elements, and phages, have built up innate and adaptive immune systems throughout all domains of life) [Homo sapiens, Escherichia coli]; physiological function (the RNase H enzymes mediate viral and cellular replication and antiviral defense in eukaryotes and prokaryotes, splicing, R-loop resolvation, DNA repair. RNase H-like activities are also required for the activity of small regulatory RNAs. Virtually all known immune defense mechanisms against viruses, phages, transposable elements, and extracellular pathogens require RNase H-like enzymes. RNase H-like activities of retroviruses, transposable elements, and phages, have built up innate and adaptive immune systems throughout all domains of life. R-loops are formed when an RNA strand intercalates into dsDNA, resulting in RNA-DNA hybrids and single-stranded DNA loops. R-loops affect promoter activities, with a role in gene expression (e.g. of the c-Myc proto-oncogene), genome stability, CRISPR-Cas immunity, DNA repair, and cancer formation. RNases H can remove the RNA moiety and prevent deleterious DNA breaks) [Mus musculus]
Localisation: mitochondrion [Mus musculus]
Subunits: dimer (RNases H act as dimers, with two Mg2+ or other divalent cations being essential for correct protein structure, stability and enzyme activity) [Mus musculus, Homo sapiens, Saccharomyces cerevisiae, Escherichia coli]
Names used: ribonuclease H [Mus musculus, Homo sapiens, Saccharomyces cerevisiae, Escherichia coli]; RNase H [Mus musculus, Homo sapiens, Saccharomyces cerevisiae, Escherichia coli]; RNase HI [Escherichia coli]

Burkhart, B.W.; Cubonova, L.; Heider, M.R.; Kelman, Z.; Reeve, J.N.; Santangelo, T.J. The GAN exonuclease or the Flap endonuclease Fen1 and RNase HII are necessary for viability of Thermococcus kodakarensis (2017), J. Bacteriol., 199, e00141-17 .
Organisms: Thermococcus kodakarensis
Protein: rnhB (O74035)
Function: malfunction (strains with both flap endonuclease (Fen1) and RNase HII deleted grow well. GINS-associated nuclease, GAN, activity is therefore sufficient for viability in the absence of both RNase HII and Fen1, but it is not possible to construct a strain with both RNase HII and GAN deleted. Fen1 alone is therefore insufficient for viability in the absence of both RNase HII and GAN. Deletion of both Fen1 and GAN or of both RNase HII and GAN is lethal); physiological function (RNase HII is necessary for viability of Thermococcus kodakarensis. RNase HII is proposed to participate in primer processing during Okazaki fragment maturation. In Thermococcus kodakarensis, either flap endonuclease (Fen1) or GINS-associated nuclease (GAN) activity is sufficient for viability. GAN can support growth in the absence of both Fen1 and RNase HII, but Fen1 and RNase HII are required for viability in the absence of GAN. Individually, Fen1, GAN, and RNase HII are not essential for viability)
Variants: construction of a gene TK0805 deletion strain lacking RNase HII activity. The mutant strain shows reduced growth compared to wild-type
Names used: ribonuclease HII; RNase HII; RnhB; TK0805

Suresh, G.; Priyakumar, U. Atomistic details of the molecular recognition of DNA-RNA hybrid duplex by ribonuclease H enzyme (2015), J. Chem. Sci., 127, 1701-1713 .
Organisms: Halalkalibacterium halodurans
Protein: rnhA (Q9KEI9)
Substrates and products: conformational changes upon DNA-RNA hybrid duplex substrate binding, overview
Metals and ions: Mg2+ (required, two Mg2+ ions are located at specific positions in the catalytic site); Mn2+ (required); the enzyme uses two-metal ion (Mg2+ or Mn2+) catalysis to cleave nucleic acids
Function: evolution (ribonuclease H (RNase H) belongs to the nucleotidyl-transferase (NT) superfamily and is a prototypical member of a large family of enzymes that use two-metal ion (Mg2+ or Mn2+) catalysis to cleave nucleic acids); atomistic details of the molecular recognition of DNA-RNA hybrid duplex by ribonuclease H enzyme, overview. The beta1 strand of the protein interacts with the DNA-RNA hybrid. Long timescale molecular dynamics simulations are performed on the BhRNase H-DNA-RNA hybrid complex and the respective monomers, analysis of recognition mechanism, conformational preorganization, active site dynamics and energetics involved in the complex formation, overview. The active site region contains three aspartic acids (D10, D71 and D131) and two glutamic acids (E48 and E127) along with two Mg2+ ions and water molecules, active site dynamics. The ability of the DNA strand in the hybrid duplex to sample conformations corresponding to typical A- and B-type nucleic acids and the characteristic minor groove width seem to be crucial for efficient binding. Sugar moieties in certain positions interacting with the protein structure undergo notable conformational transitions. The water coordination and arrangement around the metal ions in active site region are quite stable, suggesting their important role in enzymatic catalysis. Key interactions located at the interface of enzyme-nucleic acid complex are responsible for its stability
Subunits: secondary enzyme structure analysis, overview. Structures and dynamics of apo state of the RNase H enzyme and DNA-RNA hybrid
Crystal structure: Bh ribonuclease H complexed with a DNA-RNA hybrid, PDB ID 1ZBI, modelling, detailed overview
Names used: Bh ribonuclease H; BhRNase H; ribonuclease H; rnhA

Lim, S.B.; Cha, S.H.; Jegal, S.; Jun, H.; Park, S.H.; Jeon, B.Y.; Pak, J.H.; Bakh, Y.Y.; Kim, T.S.; Lee, H.W. Characterization of Echinostoma cinetorchis endoribonuclease, RNase H (2017), Korean J. Parasitol., 55, 451-455 .
Organisms: Echinostoma cinetorchis
Protein: A0A3S8Z5R6
Substrates and products: recombinant EcRNH produced as a soluble form in Escherichia coli shows enzymatic activity to cleave the 3'-O-P bond of RNA in a DNA-RNA duplex, producing 3'-hydroxyl and 5'-phosphate
Function: enzyme EcRNH has an active site centered on a putative DDEED motif inxadstead of DEDD conserved in other species
Subunits: x * 34000, detagged recombinant enzyme, SDS-PAGE
Cloning: EcRNH, DNA and amino acid sequence determination and analysis, sequence comparisons and phylogenetic analysis, recombinant expression of soluble GST-tagged enzyme in Escherichia coli strain BL21(DE3) plysS, subcloning in Escherichia coli strain DH5alpha
Purification: recombinant soluble GST-tagged enzyme from Escherichia coli strain BL21(DE3) plysS by glutathione affinity chromatography, tag cleavage by thrombin, and gel filtration
Names used: EcRNH; RNase H

Plashkevych, O.; Li, Q.; Chattopadhyaya, J. How RNase HI (Escherichia coli) promoted site-selective hydrolysis works on RNA in duplex with carba-LNA and LNA substituted antisense strands in an antisense strategy context? (2017), Mol. Biosyst., 13, 921-938 .
Organisms: Escherichia coli
Reaction and mechanism: Endonucleolytic cleavage to a 5'-phosphomonoester (mechanism of RNase H mediated cleavage of the RNA, overview)
Substrates and products: (1S,3R,4R,5R,7S)-1-[bis(4-methoxyphenyl)(phenyl)methoxy]methyl]-5-methyl-3-(5-methyl-2,4-dioxo-3,4-dihydropyrimidin-1(2H)-yl)-2-oxabicyclo[2.2.1]heptan-7-yl 2-cyanoethyl N,N-dipropan-2-ylphosphoramidoite + H2O -> ?; (1S,3R,4R,5R,7S)-3-[4-(benzylamino)-5-methyl-2-oxopyrimidin-1(2H)-yl]-1-[[bis(4-methoxyphenyl)(phenyl)methoxy]methyl]-5-methyl-2-oxabicyclo[2.2.1]heptan-7-yl 2-cyanoethyl N,N-dipropan-2-ylphosphoramidoite + H2O -> ?; (1S,3R,4R,5S,7S)-1-[[bis(4-methoxyphenyl)(phenyl)methoxy]methyl]-5-methyl-3-(5-methyl-2,4-dioxo-3,4-dihydropyrimidin-1(2H)-yl)-2-oxabicyclo[2.2.1]heptan-7-yl 2-cyanoethyl N,N-dipropan-2-ylphosphoramidoite + H2O -> ?; (1S,3R,4R,5S,7S)-3-(2-acetamido-6-oxo-5,6-dihydro-9H-purin-9-yl)-1-[[bis(4-methoxyphenyl)(phenyl)methoxy]methyl]-5-methyl-2-oxabicyclo[2.2.1]heptan-7-yl 2-cyanoethyl N,N-dipropan-2-ylphosphoramidoite + H2O -> ?; (1S,3R,4R,5S,7S)-3-[4-(benzylamino)-5-methyl-2-oxopyrimidin-1(2H)-yl]-1-[[bis(4-methoxyphenyl)(phenyl)methoxy]methyl]-5-methyl-2-oxabicyclo[2.2.1]heptan-7-yl 2-cyanoethyl N,N-dipropan-2-ylphosphoramidoite + H2O -> ?; (1S,3R,4R,5S,7S)-3-[6-(benzylamino)-9H-purin-9-yl]-1-[[bis(4-methoxyphenyl)(phenyl)methoxy]methyl]-5-methyl-2-oxabicyclo[2.2.1]heptan-7-ol + H2O -> ?; (1S,3R,4R,5S,7S)-3-[6-(benzylamino)-9H-purin-9-yl]-1-[[bis(4-methoxyphenyl)(phenyl)methoxy]methyl]-5-methyl-2-oxabicyclo[2.2.1]heptan-7-yl 2-cyanoethyl N,N-dipropan-2-ylphosphoramidoite + H2O -> ?; 1-[(1R,5S,7R,8S)-8-(benzyloxy)-5-[(benzyloxy)methyl]-6-oxabicyclo[3.2.1]octan-7-yl]-5-methylpyrimidine-2,4(1H,3H)-dione + H2O -> ?; 1-[(1S,3R,4R,5R,7S)-7-(benzyloxy)-1-[(benzyloxy)methyl]-5-methyl-2-oxabicyclo[2.2.1]heptan-3-yl]-5-methylpyrimidine-2,4(1H,3H)-dione + H2O -> ?; 1-[(1S,3R,4R,5R,7S)-7-[bis(4-methoxyphenyl)(phenyl)methoxy]-1-[[bis(4-methoxyphenyl)(phenyl)methoxy]methyl]-5-methyl-2-oxabicyclo[2.2.1]heptan-3-yl]-5-methylpyrimidine-2,4(1H,3H)-dione + H2O -> ?; 1-[(1S,3R,4R,5S,7S)-1-[[bis(4-methoxyphenyl)(phenyl)methoxy]methyl]-7-hydroxy-5-methyl-2-oxabicyclo[2.2.1]heptan-3-yl]-5-methylpyrimidine-2,4(1H,3H)-dione + H2O -> ?; 1-[(1S,3R,4R,5S,7S)-7-(benzyloxy)-1-[(benzyloxy)methyl]-5-methyl-2-oxabicyclo[2.2.1]heptan-3-yl]-5-methylpyrimidine-2,4(1H,3H)-dione + H2O -> ?; 4-(benzylamino)-1-[(1S,3R,4R,5R,7S)-1-[[bis(4-methoxyphenyl)(phenyl)methoxy]methyl]-7-hydroxy-5-methyl-2-oxabicyclo[2.2.1]heptan-3-yl]-5-methylpyrimidin-2(1H)-one + H2O -> ?; 4-(benzylamino)-1-[(1S,3R,4R,5S,7S)-1-[[bis(4-methoxyphenyl)(phenyl)methoxy]methyl]-7-hydroxy-5-methyl-2-oxabicyclo[2.2.1]heptan-3-yl]-5-methylpyrimidin-2(1H)-one + H2O -> ?; substitution of a single native nucleotide in the antisense strand (AON) by locked nucleic acid (LNA) or by diastereomerically pure carba-LNA results in site-dependent modulation of RNase H1 promoted cleavage of complementary mRNA strands by 2 to 5 fold at 5'-GpN-3' cleavage sites, giving up to 70% of the RNA cleavage products. The 2nd best cleavage site, being the 5'-ApN-3' sites, cleaves up to 23%, depending upon the substitution site in 36 isosequential complementary AONs. A comparison of the modified AON promoted RNA cleavage rates with that of the native AON shows that sequence-specificity is considerably enhanced as a result of modification. Clearly, relatively weaker 5'-purine (Pu)-pyrimidine (Py)-3' stacking in the complementary RNA strand is preferred (giving about 90% of total cleavage products), which plays an important role in RNase H promoted RNA cleavage. A plausible mechanism of RNase H mediated cleavage of the RNA has been proposed to be 2fold, dictated by the balancing effect of the aromatic character of the purine aglycone: first, the locally formed 9-guanylate ion alters the adjoining sugar-phosphate backbone around the scissile phosphate, transforming its sugar N/S conformational equilibrium, to preferential S-type, causing preferential cleavage at 5'-GpN-3' sites around the center of 20 mer complementary mRNA. Second, the weaker nearest-neighbor strength of 5'-Pu-p-Py-3' stacking promotes preferential 5'-GpN-3' and 5'-ApN-3' cleavage, providing about 90% of the total products, compared to about 50% in that of the native one, because of the cLNA/LNA substituent effect on the neighboring 5'-Pu-p-Py-3' sites, providing both local steric flexibility and additional hydration. This facilitates both the water and water/Mg2+ ion availability at the cleavage site causing sequence-specific hydrolysis of the phosphodiester bond of scissile phosphate
Substrates and products: N-(9-[(1S,3R,4R,5S,7S)-7-(benzyloxy)-1-[(benzyloxy)methyl]-5-methyl-2-oxabicyclo[2.2.1]heptan-3-yl]-6-oxo-6,9-dihydro-5H-purin-2-yl)acetamide + H2O -> ?; N-benzyl-9-[(1S,3R,4R,5S,7S)-1-([bis(4-methoxyphenyl)(phenyl)methoxy]methyl]-5-methyl-7-[(trimethylsilyl)oxy]-2-oxabicyclo[2.2.1]heptan-3-yl)-9H-purin-6-amine + H2O -> ?; N-[9-[(1S,3R,4R,5S,7S)-1-([bis(4-methoxyphenyl)(phenyl)methoxy]methyl]-7-hydroxy-5-methyl-2-oxabicyclo[2.2.1]heptan-3-yl]-6-oxo-6,9-dihydro-5H-purin-2-yl)acetamide + H2O -> ?; N-[9-[(1S,3R,4R,5S,7S)-7-hydroxy-1-(hydroxymethyl)-5-methyl-2-oxabicyclo[2.2.1]heptan-3-yl]-6-oxo-6,9-dihydro-5H-purin-2-yl]acetamide + H2O -> ?; [(1S,3R,4R,5S,7S)-3-[6-(benzylamino)-9H-purin-9-yl]-5-methyl-7-[(trimethylsilyl)oxy]-2-oxabicyclo[2.2.1]heptan-1-yl]methanol + H2O -> ?
KM: detailed kinetic study of 36 single modified AON-RNA heteroduplexes with the enzyme
Names used: RNase HI

Liang, X.H.; Sun, H.; Nichols, J.G.; Crooke, S.T. RNase H1-dependent antisense oligonucleotides are robustly active in directing RNA cleavage in both the cytoplasm and the nucleus (2017), Mol. Ther., 25, 2075-2092 .
Organisms: Homo sapiens
Protein: RNASEH1 (O60930)
Substrates and products: degradation of cleaved mRNA fragments by RNase H1-dependent antisense oligonucleotides (ASOs). Expression of a cytoplasm-localized mutant 7SL RNA that contains a partial U16 small nucleolar RNA (snoRNA) sequence and treatement with an RNase H1-dependent antisense oligonucleotide (ASO) simultaneously reduces both the nuclear U16 snoRNA and the cytoplasmic 7SL mutant RNA as early as 30 min after transfection in an RNase H1-dependent manner. Both the 5' and 3' cleavage products of the 7SL mutant RNA are accumulated in the cytoplasm. Some ASOs can rapidly reduce mature mRNAs without reducing pre-mRNA levels, overview
Function: metabolism (the degradation of cleaved mRNA fragments by RNase H1-dependent ASOs involves XRN1, a cytoplasm-localized exonuclease, whereas the degradation of cleavage fragments of nuclear RNAs largely depend on XRN2, a nuclear-localized exonuclease); physiological function (RNase H1-dependent antisense oligonucleotides (ASOs) can direct RNase H1 cleavage of target RNAs. ASOs are robustly active in directing RNA cleavage in both the cytoplasm and the nucleus. ASOs are effective in reducing the levels of targeted small nuclear RNAs (snRNAs), small cajal body RNAs (scaRNAs), small nucleolar RNAs (snoRNAs), and nucleoplasmic long non-coding RNAs (lncRNAs) and premRNAs. In the cytoplasm, RNase H1 is enriched in the mitochondria, where it is involved in mitochondrial DNA replication and RNA processing, by removing the RNA/DNA hybrids during replication and transcription. Pre-existing cytoplasmic mRNAs can be cleaved by RNase H1-ASO treatment. RNase H1-dependent ASOs reduce cytoplasmic mRNAs much faster than normal mRNA decay)
Localisation: cytoplasm; mitochondrion (in the cytoplasm, RNase H1 is enriched in the mitochondria); RNase H1 localizes in both the nucleus and cytoplasm; nucleus
Source tissue: HeLa cell
Names used: RNase H1

Gupta, R.; Chatterjee, D.; Glickman, M.S.; Shuman, S. Division of labor among Mycobacterium smegmatis RNase H enzymes RNase H1 activity of RnhA or RnhC is essential for growth whereas RnhB and RnhA guard against killing by hydrogen peroxide in stationary phase (2017), Nucleic Acids Res., 45, 1-14 .
Organisms: Mycolicibacterium smegmatis, Mycolicibacterium smegmatis ATCC 700084, Mycolicibacterium smegmatis mc(2)155
Protein: rnhB (A0QV44), rnhA (A0R3Q8) [Mycolicibacterium smegmatis, Mycolicibacterium smegmatis ATCC 700084, Mycolicibacterium smegmatis mc(2)155]
Natural substrates and products: RnhC like RnhA is an RNase H1-type magnesium-dependent endonuclease with stringent specificity for RNA:DNA hybrid duplexes [Mycolicibacterium smegmatis, Mycolicibacterium smegmatis ATCC 700084, Mycolicibacterium smegmatis mc(2)155]; RnhC like RnhA is an RNase H1-type magnesium-dependent endonuclease with stringent specificity for RNA:DNA hybrid duplexes. Whereas RnhA does not incise an embedded mono-ribonucleotide, it can efficiently cleave within tracts of four or more ribonucleotides in duplex DNA [Mycolicibacterium smegmatis, Mycolicibacterium smegmatis ATCC 700084, Mycolicibacterium smegmatis mc(2)155]
Substrates and products: RNase H enzymes incise the RNA strand of RNA:DNA hybrid duplexes. They are classified as type I (H1) or type II (H2 and H3). RNase H1 requires an oligoribonucleotide tract and is unable to incise a single ribonucleotide embedded in duplex DNA. Nucleis acid substrate specificity, minimal RNA requirement for RnhA, RnhA is a canonical type I RNase H enzyme, overview. Cleavage of chimeric RNA-DNA strands by RnhA. RnhA does not preferentially cleave the junctions of RNA and DNA segments, and RnhA does not completely remove a ribonucleotide tract installed 3' of DNA to yield a clean DNA3'OH end. RnhA does not incise the 32P-labeled RNA single strand [Mycolicibacterium smegmatis, Mycolicibacterium smegmatis ATCC 700084, Mycolicibacterium smegmatis mc(2)155]; RNase H enzymes incise the RNA strand of RNA:DNA hybrid duplexes. They are classified as type I (H1) or type II (H2 and H3). RNase H1 requires an oligoribonucleotide tract and is unable to incise a single ribonucleotide embedded in duplex DNA. Substrate specificity, overview [Mycolicibacterium smegmatis, Mycolicibacterium smegmatis ATCC 700084, Mycolicibacterium smegmatis mc(2)155]; RNase H enzymes incise the RNA strand of RNA:DNA hybrid duplexes. They are classified as type I (H1) or type II (H2 and H3). RNase H2 is uniquely capable of incising a single embedded rNMP. Substrate specificity, overview [Mycolicibacterium smegmatis, Mycolicibacterium smegmatis ATCC 700084, Mycolicibacterium smegmatis mc(2)155]
Metals and ions: Mg2+ (dependent on) [Mycolicibacterium smegmatis]
Function: malfunction (deletion of rnhB sensitizes Mycobacterium smegmatis to UV irradiation in stationary phase. DELTArnhA/DELTArnhB cells in stationary phase are sensitized to killing by hydrogen peroxide) [Mycolicibacterium smegmatis]; malfunction (DELTArnhA and DELTArnhC are synthetically lethal) [Mycolicibacterium smegmatis]; malfunction (DELTArnhA and DELTArnhC are synthetically lethal. DELTArnhA/DELTArnhB cells in stationary phase are sensitized to killing by hydrogen peroxide) [Mycolicibacterium smegmatis]; physiological function (RNase H1 activity is essential for mycobacterial growth and can be provided by either RnhC or RnhA. The RNase H2 enzymes RnhB and RnhD are dispensable for growth. RnhB and RnhA collaborate to protect Mycobacterium smegmatis against oxidative damage in stationary phase) [Mycolicibacterium smegmatis]; physiological function (RnhA like RnhC is an RNase H1-type magnesium-dependent endonuclease with stringent specificity for RNA:DNA hybrid duplexes. RNase H1 activity is essential for mycobacterial growth and can be provided by either RnhC or RnhA. The RNase H2 enzymes RnhB and RnhD are dispensable for growth. RnhB and RnhA collaborate to protect Mycobacterium smegmatis against oxidative damage in stationary phase) [Mycolicibacterium smegmatis]; physiological function (RnhC like RnhA is an RNase H1-type magnesium-dependent endonuclease with stringent specificity for RNA:DNA hybrid duplexes. RNase H1 activity is essential for mycobacterial growth and can be provided by either RnhC or RnhA. The RNase H2 enzymes RnhB and RnhD are dispensable for growth. RnhB and RnhA collaborate to protect Mycobacterium smegmatis against oxidative damage in stationary phase. RnhC in pathogenic mycobacteria is a possible candidate drug discovery target for tuberculosis and leprosy) [Mycolicibacterium smegmatis]
Variants: D72N (site-directed mutagenesis, a conservative substitution at the metal binding site that abolishes the magnesium-dependent nuclease activity) [Mycolicibacterium smegmatis]; E50Q (site-directed mutagenesis, a conservative substitution at the metal binding site that abolishes the magnesium-dependent nuclease activity) [Mycolicibacterium smegmatis]; deletion of gene rnhA, additional deletions of rnhB, rnhC, and rnhD genes, genotyping of DELTArnh mutants and phenotypes, overview. DELTArnhA and DELTArnhC are synthetically lethal. DELTArnhA/DELTArnhB cells in stationary phase are sensitized to killing by hydrogen peroxide, the DELTArnhA/DELTArnhB/DELTArnhD mutant is about 17fold more sensitive than wild-type to killing in log phase by 20 mM H2O2 [Mycolicibacterium smegmatis]; deletion of gene rnhB, additional deletions of rnhA, rnhC, and rnhD genes, genotyping of DELTArnh mutants and phenotypes, overview. DELTArnhA/DELTArnhB cells in stationary phase are sensitized to killing by hydrogen peroxide. The DELTArnhA/DELTArnhB double mutant is more sensitive than DELTArnhB to killing by UV in stationary phase, and the DELTArnhA/DELTArnhB/DELTArnhD mutant is about 17fold more sensitive than wild-type to killing in log phase by 20 mM H2O2 [Mycolicibacterium smegmatis]; deletion of gene rnhC, additional deletions of rnhB, rnhA, and rnhD genes, genotyping of DELTArnh mutants and phenotypes, overview. DELTArnhA and DELTArnhC are synthetically lethal [Mycolicibacterium smegmatis]; deletion of gene rnhD, additional deletions of rnhB, rnhC, and rnhA genes, genotyping of DELTArnh mutants and phenotypes, overview. The DELTArnhA/DELTArnhB/DELTArnhD mutant is about 17fold more sensitive than wild-type to killing in log phase by 20 mM H2O2 [Mycolicibacterium smegmatis]
Subunits: x * 18000, recombinant His10-tagged enzyme, SDS-PAGE [Mycolicibacterium smegmatis]
Cloning: gene rnhA, recombinant expression of wild-type and mutant His10-tagged enzymes in Escherichia coli [Mycolicibacterium smegmatis]; gene rnhB [Mycolicibacterium smegmatis]; gene rnhC [Mycolicibacterium smegmatis]; gene rnhD [Mycolicibacterium smegmatis]
Purification: recombinant wild-type and mutant His10-tagged enzymes from Escherichia coli by nickel affinity chromatography and gel filtration [Mycolicibacterium smegmatis]
Application: drug development (RnhC in pathogenic mycobacteria is a possible candidate drug discovery target for tuberculosis and leprosy) [Mycolicibacterium smegmatis]
Names used: RNase H1 [Mycolicibacterium smegmatis]; rnhA [Mycolicibacterium smegmatis]; RnhB [Mycolicibacterium smegmatis]; rnhC [Mycolicibacterium smegmatis]; rnhD [Mycolicibacterium smegmatis]

Liang, X.H.; Nichols, J.G.; Sun, H.; Crooke, S.T. Translation can affect the antisense activity of RNase H1-dependent oligonucleotides targeting mRNAs (2018), Nucleic Acids Res., 46, 293-313 .
Organisms: Homo sapiens
Protein: RNASEH1 (O60930)
Natural substrates and products: RNaseH1-dependent antisense oligonucleotides (ASOs) activity in human cells, mechanism and regulation, overview
Function: physiological function (RNase H1-dependent antisense oligonucleotides (ASOs) can recruit RNase H1 to cleave the RNA substrate within the region complementary to the DNA portion of ASOs. ASOs can degrade complementary RNAs in both the nucleus and the cytoplasm. Since cytoplasmic mRNAs are actively engaged in translation, ASO activity may thus be affected by translating ribosomes that scan the mRNAs. mRNAs associated with ribosomes can be cleaved using ASOs and that translation can alter ASO activity. Translation inhibition tends to increase ASO activity when targeting the coding regions of efficiently translated mRNAs, but not nuclear non-coding RNAs or less efficiently translated mRNAs. Increasing the level of RNase H1 protein eliminates the enhancing effects of translation inhibition on ASO activity, suggesting that RNase H1 recruitment to ASO/mRNA heteroduplexes is a rate limiting step and that translating ribosomes can inhibit RNase H1 recruitment. Consistently, ASO activity is not increased by translation inhibition when targeting the 3' UTRs, independent of the translation efficiency of the mRNAs. Contrarily, the activity of 3' UTR-targeting ASOs tends to be reduced upon translation inhibition, likely due to decreased accessibility. Overexpression of RNaseH1 attenuates the enhancement in ASO activity by CHX treatment)
Localisation: cytoplasm; nucleus
Source tissue: A-431 cell; HEK-293 cell; HeLa cell
Names used: RNase H1